One subsystem of OptFlux repository model iAL1006, a genome-scale metabolic model of an organism that the file does not name: 9 reactions and 12 genes.

1. 5,10-methylenetetrahydrofolate:3-methyl-2-oxobutanoate hydroxymethyltransferase, EC 2.1.2.11
   H2O_H2O + 3-methyl-2-oxobutanoate_C5H8O3 + 5,10-methylenetetrahydrofolate_C20H23N7O6 → tetrahydrofolate_C19H23N7O6 + 2-dehydropantoate_C6H10O4  (mitochondria)
   Genes: Pc12g08040 or Pc16g10000

2. (R)-pantoate:NADP+ 2-oxidoreductase, EC 1.1.1.169
   2-dehydropantoate_C6H10O4 + NADPH_C21H30N7O17P3 → (R)-pantoate_C6H12O4 + NADP(+)_C21H28N7O17P3  (cytosol)
   Genes: Pc20g07610 or Pc16g08640

3. (R)-pantoate:beta-alanine ligase (AMP-forming), EC 6.3.2.1
   (R)-pantoate_C6H12O4 + ATP_C10H16N5O13P3 + beta-alanine_C3H7NO2 → AMP_C10H14N5O7P + (R)-pantothenate_C9H17NO5 + diphosphate_H4O7P2  (cytosol)

4. ATP:pantothenate 4'-phosphotransferase, EC 2.7.1.33
   (R)-pantothenate_C9H17NO5 + ATP_C10H16N5O13P3 → ADP_C10H15N5O10P2 + (R)-4'-phosphopantothenate_C9H18NO8P  (cytosol)
   Genes: Pc20g02220

5. (R)-4'-Phosphopantothenate:L-cysteine ligase, EC 6.3.2.5
   CTP_C9H16N3O14P3 + L-cysteine_C3H7NO2S + (R)-4'-phosphopantothenate_C9H18NO8P → N-((R)-4'-phosphopantothenoyl)-L-cysteine_C12H23N2O9PS + CMP_C9H14N3O8P + diphosphate_H4O7P2  (cytosol)
   Genes: Pc20g02180

6. N-[(R)-4'-phosphopantothenoyl]-L-cysteine carboxy-lyase, EC 4.1.1.36
   N-((R)-4'-phosphopantothenoyl)-L-cysteine_C12H23N2O9PS → pantetheine 4'-phosphate_C11H23N2O7PS + CO2_CO2  (cytosol)
   Genes: Pc20g02180

7. ATP:pantetheine-4'-phosphate adenylyltransferase, EC 2.7.7.3
   pantetheine 4'-phosphate_C11H23N2O7PS + ATP_C10H16N5O13P3 → diphosphate_H4O7P2 + dephospho-CoA_C21H35N7O13P2S  (cytosol)
   Genes: Pc16g07680

8. ATP:dephospho-CoA 3'-phosphotransferase, EC 2.7.1.24
   ATP_C10H16N5O13P3 + dephospho-CoA_C21H35N7O13P2S → coenzyme A_C21H36N7O16P3S + ADP_C10H15N5O10P2  (cytosol)
   Genes: Pc21g14640

9. pyruvate:pyruvate acetaldehydetransferase (decarboxylating), EC 2.2.1.6
   2 pyruvate_C3H4O3 → 2-acetolactate_C5H8O4 + CO2_CO2  (mitochondria)
   Genes: ((Pc13g10120 and Pc22g18410) or Pc20g11440) or Pc22g23110

Genes: Pc12g08040, Pc16g10000, Pc20g07610, Pc16g08640, Pc20g02220, Pc21g14640, Pc13g10120, Pc22g18410, Pc20g11440, Pc22g23110, Pc16g07680, Pc20g02180

Subsystem: Pantothenate and CoA biosynthesis